Olfr517 (MGI:MGI:3030351)
Organism: Mus musculus
Type: Gene Ontology causal activity model

Annotated activities:
- Or10a49 acts causally upstream of or within G protein-coupled receptor signaling pathway [sequence alignment: PMID 14611657]
- Or10a49 acts causally upstream of or within sensory perception of smell [sequence alignment: PMID 14611657]
- Or10a49 has olfactory receptor activity [sequence alignment: PMID 14611657]
Other statements:
- Or10a49 (located in membrane) [sequence alignment: PMID 14611657]